Protein translocation
Mechanism of Hsp70 specialized interactions in protein translocation and the unfolded protein response. Natacha Larburu, et al. Open Biol. 2020 Aug;10(8):200089. PMC7479934, F2

Protein translocation. (a) Diagram depicting post-translational translocation into the ER. The polypeptide chain is fully synthesized and dissociated from the ribosome but kept in a partially folded state by cytosolic chaperones (not shown to scale). The nascent chain interacts with the membrane bound Sec61-62-63 complex which facilitates its translocation into ER lumen. The driving force for polypeptide insertion comes from BiP. Initially, BiP is attached to Sec63. As the polypeptide chain translocates through the channel, BiP binds to the nascent chain causing its release from Sec63. This serves to increase its entropy as it moves away from the constraints of the membrane. (b) Protein translocation into the mitochondrial matrix. A simplified diagram illustrating the pre-sequence pathway for protein insertion in the matrix. Newly synthesized polypeptides attach to cytosolic chaperones that interact firstly with the TOM translocase complex and subsequently with TIM23 complex. Integral membrane proteins usually engage a different translocase complex within the inner membrane (TIM22) (not shown). Also, TIM23 complex can transfer proteins laterally into the membrane depending on certain cues within the polypeptide sequence. The PAM motor helps drive the pre-sequence polypeptide into the matrix by entropic pulling of the nascent chain by mtHsp70. The key PAM components, mtHsp70 (yellow), Tim44 (pink) and Pam18 (light brown) are shown connected to the channel forming components Tim17-Tim23 (green - blue).

Text mining of the figure suggests these Homo sapiens genes: SEC62, SEC63
